MNXR201654: reaction in the MetaNetX namespace

Reaction: 3 Na(+) (MNXM27) [side 1] + 3-hydroxyglutarate (MNXM36521) [side 1] = 3 Na(+) (MNXM27) [side 2] + 3-hydroxyglutarate (MNXM36521) [side 2]
Mass and charge balanced. Transport between compartments.
Compounds:
- Na(+) (MNXM27; chebi:29101), Na, charge 1, SMILES [Na+]
- 3-hydroxyglutarate (MNXM36521; chebi:191379), C5H6O5, charge -2, SMILES O=C([O-])CC(O)CC(=O)[O-]

The same reaction in each source database:
- Rhea 71971: 3-hydroxyglutarate(out) + 3 Na(+)(out) = 3-hydroxyglutarate(in) + 3 Na(+)(in)
